Reaction: cis-cyclopropane-keto-meroacid-1-mycolate-ppm + H2O = Polyprenyl-mannose + cis-cyclopropane-keto-meroacid-1-mycolate
Not balanced or not checked.
Compounds:
- cis-cyclopropane-keto-meroacid-1-mycolate-ppm (MNXM11066; seedM:cpd16936)
- H2O (WATER; mnx:WATER), H2O, charge 0, SMILES [H]O[H]
- Polyprenyl-mannose (MNXM2417; seedM:cpd16973)
- cis-cyclopropane-keto-meroacid-1-mycolate (MNXM8433; seedM:cpd16935)

The same reaction in each source database:
- ModelSEED: H+ + cis-cyclopropane-keto-meroacid-1-mycolate + Polyprenyl-mannose = H2O + cis-cyclopropane-keto-meroacid-1-mycolate-ppm

Names: PPM-mycolate-synthase; PPMMS7

Source identifiers: ModelSEED rxn13527
MetaNetX MNXR137568
